MNXR170527: reaction in the MetaNetX namespace

Reaction: N(6)-methyl-L-lysyl-[citrate synthase] (MNXM1090846) + S-adenosyl-L-methionine (MNXM1363767) = N(6),N(6)-dimethyl-L-lysyl-[citrate synthase] (MNXM1090847) + S-adenosyl-L-homocysteine (MNXM1102167)
Not balanced or not checked.
Compounds:
- N(6)-methyl-L-lysyl-[citrate synthase] (MNXM1090846; rheaG:14213)
- S-adenosyl-L-methionine (MNXM1363767; chebi:59789), C15H23N6O5S, charge 1, SMILES C[S+](CC[C@H]([NH3+])C(=O)[O-])C[C@H]1O[C@@H](N2C=NC3=C2N=CN=C3N)[C@H](O)[C@@H]1O
- N(6),N(6)-dimethyl-L-lysyl-[citrate synthase] (MNXM1090847; rheaG:14214)
- S-adenosyl-L-homocysteine (MNXM1102167; chebi:57856), C14H20N6O5S, charge 0, SMILES NC1=NC=NC2=C1N=CN2[C@@H]1O[C@H](CSCC[C@H]([NH3+])C(=O)[O-])[C@@H](O)[C@H]1O

The same reaction in each source database:
- Rhea 55548: N(6)-methyl-L-lysyl-[citrate synthase] + S-adenosyl-L-methionine = N(6),N(6)-dimethyl-L-lysyl-[citrate synthase] + S-adenosyl-L-homocysteine + H(+)
